MNXR104696: Triacylglycerol acylhydrolase (18:1(9Z)/18:1(11Z)/18:0)

Reaction: 1,2-Diacyl-sn-glycerol (1-(9Z)-octadecenoyl,2-(11Z)-octadecenoyl, 18:1(9Z)/18:1(11Z)) (MNXM145573) + octadecanoate (MNXM236) = Triacylglycerol (18:1(9Z)/18:1(11Z)/18:0) (MNXM728143) + H2O (WATER)
Not balanced or not checked.
Compounds:
- 1,2-Diacyl-sn-glycerol (1-(9Z)-octadecenoyl,2-(11Z)-octadecenoyl, 18:1(9Z)/18:1(11Z)) (MNXM145573; biggM:12dgr1819Z18111Z)
- octadecanoate (MNXM236; chebi:25629), C18H35O2, charge -1, SMILES CCCCCCCCCCCCCCCCCC(=O)[O-]
- Triacylglycerol (18:1(9Z)/18:1(11Z)/18:0) (MNXM728143; biggM:tag1819Z18111Z180)
- H2O (WATER; mnx:WATER), H2O, charge 0, SMILES [H]O[H]

The same reaction in each source database:
- BiGG TAGAH1819Z18111Z180 (Triacylglycerol acylhydrolase (18:1(9Z)/18:1(11Z)/18:0)): H+ + Octadecanoate (n-C18:0) + 1,2-Diacyl-sn-glycerol (1-(9Z)-octadecenoyl,2-(11Z)-octadecenoyl, 18:1(9Z)/18:1(11Z)) = H2O H2O + Triacylglycerol (18:1(9Z)/18:1(11Z)/18:0)
